Reaction: Coniferyl alcohol <=> (-)-Pinoresinol
KEGG reaction R12145

Equation
Coniferyl alcohol <=> (-)-Pinoresinol

Compounds
  Coniferyl alcohol (C00590, C10H12O3)
  (-)-Pinoresinol (C20455, C20H22O6)

Pathways
  Biosynthesis of various plant secondary metabolites (map00999)
  Biosynthesis of secondary metabolites (map01110)

Comment
  unclear reaction

References
  Hemmati S et al. (+)-Pinoresinol/(-)-lariciresinol reductase from Linum perenne Himmelszelt involved in the biosynthesis of justicidin B. FEBS Lett 581:603-10 (2007) PMID:17257599
